Egr3 (MGI:MGI:1306780)
Organism: Mus musculus
Type: Gene Ontology causal activity model

Annotated activities:
- Egr3 acts causally upstream of or within regulation of gamma-delta T cell differentiation [direct assay: PMID 21737317]
- Egr3 acts causally upstream of or within peripheral nervous system development (results in development of skeletal musculature) [mutant phenotype: PMID 15582775]
- Egr3 acts causally upstream of or within neuromuscular synaptic transmission [mutant phenotype: PMID 11978828]
- Egr3 acts causally upstream of or within positive regulation of T cell differentiation in thymus [mutant phenotype: PMID 21737317]